EC 3.1.1.84, cocaine esterase (SABIO-RK enzyme)
Other names: cocaine benzoylhydrolase; CocE; hCE2; hCE-2; human carboxylesterase 2
Class: Hydrolases > Acting on ester bonds > Carboxylic ester hydrolases

Reactions measured:
- H2O + Cocaine <-> Benzoate + Ecgonine methyl ester